Organism: Clarkia xantiana (Gunsight clarkia)

Sub-pathway: D-glyceraldehyde 3-phosphate and glycerone phosphate from D-glucose
Step 2 of 4: Glucose-6-phosphate isomerase, cytosolic 1, gene PGIC1, UniProt P54240, EC 5.3.1.9
  alpha-D-glucose 6-phosphate = beta-D-fructose 6-phosphate [RHEA:11816]
  Location: Cytoplasm
Step 2 of 4: Glucose-6-phosphate isomerase, cytosolic 2, gene PGIC2, UniProt P54242, EC 5.3.1.9
  alpha-D-glucose 6-phosphate = beta-D-fructose 6-phosphate [RHEA:11816]
  Location: Cytoplasm

Pathway: glycolysis (carbohydrate degradation) in Clarkia xantiana (Gunsight clarkia).
